MNXR175439: FEMOFECP-RXN.c

Reaction: 16 ATP + Oxidized-nitrogen-reductases + Reduced-nitrogenase-reductases = 16 ADP + Oxidized-nitrogenase-reductases + Reduced-nitrogen-reductases + 16 phosphate
Not balanced or not checked.
Compounds:
- ATP (MNXM3; chebi:30616), C10H12N5O13P3, charge -4, SMILES NC1=NC=NC2=C1N=CN2[C@@H]1O[C@H](COP(=O)([O-])OP(=O)([O-])OP(=O)([O-])[O-])[C@@H](O)[C@H]1O
- Oxidized-nitrogen-reductases (MNXM588584; seedM:cpd27761)
- Reduced-nitrogenase-reductases (MNXM681096; seedM:cpd28087)
- ADP (MNXM40333; chebi:456216), C10H12N5O10P2, charge -3, SMILES NC1=NC=NC2=C1N=CN2[C@@H]1O[C@H](COP(=O)([O-])OP(=O)([O-])[O-])[C@@H](O)[C@H]1O
- Oxidized-nitrogenase-reductases (MNXM588585; seedM:cpd27762)
- Reduced-nitrogen-reductases (MNXM681095; seedM:cpd28086)
- phosphate (MNXM9; chebi:43474), HO4P, charge -2, SMILES [H]OP(=O)([O-])[O-]

The same reaction in each source database:
- ModelSEED rxn19699 (FEMOFECP-RXN.c): 16 ATP + Oxidized-nitrogen-reductases + Reduced-nitrogenase-reductases = 16 ADP + 16 Phosphate + Oxidized-nitrogenase-reductases + Reduced-nitrogen-reductases
